Organism: Caenorhabditis elegans

Components:
mei-2 (Meiotic spindle formation protein 2, UniProt O44740)
mei-1 (Meiotic spindle formation protein mei-1, UniProt P34808)

EC: 3.6.4.3
Evidence: physical interaction evidence used in manual assertion (ECO:0000353); intact:EBI-6457741
References: PMID 10809666

Complex: Katanin complex
Complex Portal accession: CPX-3889
Also called: mei-1-mei-2 Katanin complex; mei-1-mei-2 complex

Microtubule severing complex involved in establishing the meiotic spindle. Specifically mediates the disassembly of microtubles of the meiotic spindle in order to promote the rapid reorganisation of cellular microtubule arrays. Mei-1 (P34808) is the catalytic subunit of the complex which severs microtubules in an ATP-dependent manner, whilst mei-2 (O44740) may serve as a targeting subunit.

Gene Ontology: spindle pole (GO:0000922); microtubule-severing ATPase activity (GO:0008568); meiotic spindle disassembly (GO:0051229); katanin complex (GO:0008352)